Pathway: gluconeogenesis
Organism: Geobacter sp. (strain M21)

Class: Carbohydrate biosynthesis

Member: Phosphoenolpyruvate carboxykinase (ATP), gene pckA (GM21_0748), UniProt C6E0Y2, EC 4.1.1.49
  oxaloacetate + ATP = phosphoenolpyruvate + ADP + CO2 [RHEA:18617]
  Cofactors: Mn(2+)
  Location: Cytoplasm
  Function: Involved in the gluconeogenesis. Catalyzes the conversion of oxaloacetate (OAA) to phosphoenolpyruvate (PEP) through direct phosphoryl transfer between the nucleoside triphosphate and OAA.
  Evidence for the pathway: by sequence model
Member: Glucose-6-phosphate isomerase, gene pgi (GM21_3479), UniProt C6E5H7, EC 5.3.1.9
  alpha-D-glucose 6-phosphate = beta-D-fructose 6-phosphate [RHEA:11816]
  Location: Cytoplasm
  Evidence for the pathway: by sequence model
